Pathway: protoporphyrin-IX biosynthesis
Organism: Macrococcoides caseolyticum (strain JCSC5402) (Macrococcus caseolyticus)

Class: Porphyrin-containing compound metabolism

Sub-pathway: 5-aminolevulinate from L-glutamyl-tRNA(Glu)
Step 1 of 2: Glutamyl-tRNA reductase, gene hemA (MCCL_1306), UniProt B9E745, EC 1.2.1.70
  (S)-4-amino-5-oxopentanoate + tRNA(Glu) + NADP(+) = L-glutamyl-tRNA(Glu) + NADPH + H(+) [RHEA:12344]
  Evidence for the pathway: by sequence model
Step 2 of 2: Glutamate-1-semialdehyde 2,1-aminomutase 1, gene hemL1 (MCCL_1301), UniProt B9E740, EC 5.4.3.8
  (S)-4-amino-5-oxopentanoate = 5-aminolevulinate [RHEA:14265]
  Cofactors: pyridoxal 5'-phosphate
  Location: Cytoplasm
  Evidence for the pathway: by sequence model
Step 2 of 2: Glutamate-1-semialdehyde 2,1-aminomutase 2, gene hemL2 (MCCL_1594), UniProt B9E7Y3, EC 5.4.3.8
  (S)-4-amino-5-oxopentanoate = 5-aminolevulinate [RHEA:14265]
  Cofactors: pyridoxal 5'-phosphate
  Location: Cytoplasm
  Evidence for the pathway: by sequence model

Sub-pathway: coproporphyrinogen-III from 5-aminolevulinate
Step 2 of 4: Porphobilinogen deaminase, gene hemC (MCCL_1304), UniProt B9E743, EC 2.5.1.61
  4 porphobilinogen + H2O = hydroxymethylbilane + 4 NH4(+) [RHEA:13185]
  Cofactors: dipyrromethane
  Function: Tetrapolymerization of the monopyrrole PBG into the hydroxymethylbilane pre-uroporphyrinogen in several discrete steps.
  Evidence for the pathway: by sequence model
